# Oxametacin (INN)
KEGG drug D07266

Properties:
Formula: C19H17ClN2O4
Exact mass: 372.0877
Mol weight: 372.80

Efficacy:
Anti-inflammatory

Interactions:
Drug interaction

Class:
Anti-inflammatory
DG01504  Nonsteroidal anti-inflammatory drug (NSAID)
DG01906  Anti-inflammatory drug, acetic acid derivatives
DG01899  Anti-inflammatory drug, indoleacetic acid derivative

Classification:
Anatomical Therapeutic Chemical (ATC) classification > M MUSCULO-SKELETAL SYSTEM > M01 ANTIINFLAMMATORY AND ANTIRHEUMATIC PRODUCTS > M01A ANTIINFLAMMATORY AND ANTIRHEUMATIC PRODUCTS, NON-STEROIDS > M01AB Acetic acid derivatives and related substances > M01AB13 Oxametacin
Drug groups > Anti-inflammatory > DG01504  Nonsteroidal anti-inflammatory drug (NSAID) > DG01906  Anti-inflammatory drug, acetic acid derivatives > DG01899  Anti-inflammatory drug, indoleacetic acid derivative

Comment:
Acetic acid derivative, indometacine type
ATC code: M01AB13

Cross-references:
CAS: 27035-30-9
PubChem: 51091604
ChEBI: 76255
LigandBox: D07266
NIKKAJI: J10.420E
